Reaction: 1-(5-phospho-D-ribosyl)-AMP 1,6-hydrolase
KEGG reaction R04037

[Equation]
Phosphoribosyl-AMP + H2O <=> 5-(5-Phospho-D-ribosylaminoformimino)-1-(5-phosphoribosyl)-imidazole-4-carboxamide

[Compounds]
  H2O (C00001, H2O)
  Phosphoribosyl-AMP (C02741, C15H23N5O14P2)
  5-(5-Phospho-D-ribosylaminoformimino)-1-(5-phosphoribosyl)-imidazole-4-carboxamide (C04896, C15H25N5O15P2)

[Substrate-product pairs]
  Phosphoribosyl-AMP / 5-(5-Phospho-D-ribosylaminoformimino)-1-(5-phosphoribosyl)-imidazole-4-carboxamide (RC01055)

[Pathways]
  Histidine metabolism (map00340)
  Metabolic pathways (map01100)
  Biosynthesis of secondary metabolites (map01110)
  Biosynthesis of amino acids (map01230)

[Modules]
  Histidine biosynthesis, PRPP => histidine (M00026)

[Enzymes]
  phosphoribosyl-AMP cyclohydrolase (EC 3.5.4.19)

[Orthologs]
  phosphoribosyl-AMP cyclohydrolase (hisI, K01496)
  phosphoribosyl-AMP cyclohydrolase / phosphoribosyl-ATP pyrophosphohydrolase (hisIE, K11755): Arabidopsis AT-IE; E. coli hisI
  phosphoribosyl-ATP pyrophosphohydrolase / phosphoribosyl-AMP cyclohydrolase / histidinol dehydrogenase (HIS4, K14152): budding yeast HIS4

[Cross-references]
  RHEA: 20052
